trehalose-dimycolate--alpha-mycolate--methoxymycolate-tdm1 (cpd16978) in ModelSEED biochemistry

formula C177H342O16, charge 0, mass 2722.0

BiGG tdm1

Formed in:
- alpha1-trehalose-monomyclolate + cis-methoxy1-trehalose-monomyclolate <=> TRHL + trehalose-dimycolate--alpha-mycolate--methoxymycolate-tdm1 (rxn13533)
Consumed in:
- TRHL + trehalose-dimycolate--alpha-mycolate--methoxymycolate-tdm1 + trehalose-dimycolate--alpha-mycolate--methoxymycolate-tdm2 <=> 2 H2O + tetramycolyl-hexaarabinoside--tdm1--tdm2-tre---Mtb (rxn13537)
- TRHL + trehalose-dimycolate--alpha-mycolate--methoxymycolate-tdm1 + trehalose-dimycolate--alpha-mycolate--ketomycolate-tdm3 <=> 2 H2O + tetramycolyl-hexaarabinoside--tdm1--tdm3--tre---Mtb (rxn13538)
- TRHL + trehalose-dimycolate--alpha-mycolate--methoxymycolate-tdm1 + trehalose-dimycolate--alpha-mycolate--methoxymycolate-tdm4 <=> 2 H2O + tetramycolyl-hexaarabinoside--tdm1--tdm4--tre---Mtb (rxn13539)